Organism: Buchnera aphidicola subsp. Diuraphis noxia

Sub-pathway: L-valine from pyruvate
Step 2 of 4: Ketol-acid reductoisomerase (NADP(+)), gene ilvC, UniProt Q9RQ55, EC 1.1.1.86
  (2R)-2,3-dihydroxy-3-methylbutanoate + NADP(+) = (2S)-2-acetolactate + NADPH + H(+) [RHEA:22068]
  (2R,3R)-2,3-dihydroxy-3-methylpentanoate + NADP(+) = (S)-2-ethyl-2-hydroxy-3-oxobutanoate + NADPH + H(+) [RHEA:13493]
  Cofactors: Mg(2+)
  Evidence for the pathway: by sequence model
Step 3 of 4: Dihydroxy-acid dehydratase, gene ilvD, UniProt Q9RQ56, EC 4.2.1.9
  (2R)-2,3-dihydroxy-3-methylbutanoate => 3-methyl-2-oxobutanoate + H2O [RHEA:24809]
  (2R,3R)-2,3-dihydroxy-3-methylpentanoate => (S)-3-methyl-2-oxopentanoate + H2O [RHEA:27694]
  Cofactors: [2Fe-2S] cluster, Mg(2+)
  Evidence for the pathway: by sequence model

Pathway: L-valine biosynthesis (amino-acid biosynthesis) in Buchnera aphidicola subsp. Diuraphis noxia.
